Relations of Homo sapiens LINC01281 in Comparative Toxicogenomics Database, through Pathway Commons

LINC01281 is affected by propofol [PMID 35238236].